Escitalopram
Mus musculus, Comparative Toxicogenomics Database, MeSH D000089983

Effects on cell and tissue processes:
- Escitalopram inhibits the reaction [Calcium Chloride results in increased positive regulation of smooth muscle contraction], in Urinary Bladder, Muscle, Smooth (PMID 36736438)
- Escitalopram inhibits the reaction [Carbachol results in increased positive regulation of smooth muscle contraction], in Urinary Bladder, Muscle, Smooth (PMID 36736438)
- Escitalopram inhibits the reaction [[Potassium Chloride co-treated with 3-Pyridinecarboxylic acid, 1,4-dihydro-2,6-dimethyl-5-nitro-4-(2-(trifluoromethyl)phenyl)-, Methyl ester] results in increased positive regulation of smooth muscle contraction], in Urinary Bladder, Muscle, Smooth (PMID 36736438)
- Escitalopram inhibits the reaction [Potassium Chloride results in increased positive regulation of smooth muscle contraction], in Urinary Bladder, Muscle, Smooth (PMID 36736438)
